Pathway figure: Joint pathway analysis of DEGs and DEMs in non-bagging vs
Paper: Integrated Metabolomic and Transcriptomic Analysis Reveals the Roles of Cutin, Suberin, and Flavonoid Metabolism in Apple Peel Deterioration Under Non-Bagging Cultivation. Guiping Wang, et al. Plants (Basel). 2025 Nov;14(21). PMC12608986, F11

Caption: Joint pathway analysis of DEGs and DEMs in non-bagging vs. bagging Fuji apple peels: (a) Cutin, suberin and wax biosynthesis pathway, (b) cutin and suberin biosynthesis pathway. The gene expression levels of differentially expressed genes (DEGs) are represented by rectangles, and adjacent heatmaps (red to green scales) show the expression values of the samples. Differentially expressed metabolites (DEMs) are represented by solid circles, with yellow indicating upregulation and blue indicating downregulation. The color scale represents the level of expression (log2 (Fold Change)). The key enzyme steps have now been fully labeled (e.g., 2.3.1.188: BAT1 (brassinosteroid related acyltransferase 1)), directly linking DEGs to metabolic pathways
